Organism: Homo sapiens
Source: PhosphoSitePlus regulatory sites

Modified sites with a known effect (1):
- Y246 phosphorylation: RRLCEHKyGNAPRVR | function: protein stabilization; ubiquitination; phosphorylation; enzymatic activity, induced | process: carcinogenesis, induced; cell motility, induced | note: induces phosphorylation of MEK and BCKDHA, inhibits ubiquitination | PMID 32238881

Protein: BCKDK (branched chain keto acid dehydrogenase kinase)
Protein type: EC 2.7.11.4; KINASE; Kinase, protein; Mitochondrial; Protein kinase, Ser/Thr (non-receptor); Protein kinase, atypical
UniProt: O14874
